POT1, acetyl-CoA C-acyltransferase (Saccharomyces cerevisiae S288c)

Lipid-related gene in the LIPID MAPS Proteome Database (LMP006860). Gene ID 854646. UniProt P27796.

Synonyms: FOX3; POX3
Alternate names: acetyl-CoA C-acyltransferase
EC Number: 2.3.1.16
Catalytic Activity: Acyl-CoA + acetyl-CoA = CoA + 3-oxoacyl-CoA.
Pathway: Lipid metabolism; fatty acid metabolism.
Similarity: Belongs to the thiolase family. {ECO:0000305}.
Subcellular Location: Peroxisome.
Subunit: Homodimer.
BioCyc pathways: 10-cis-heptadecenoyl-CoA degradation; 10-trans-heptadecenoyl-CoA degradation (reductase-dependent); 9-cis, 11-trans-octadecadienoyl-CoA degradation (isomerase-dependent); fatty acid beta-oxidation (peroxisome)
GO function: acetyl-CoA C-acyltransferase activity (IDA); mRNA binding (IDA)
GO process: fatty acid beta-oxidation (IMP)
GO component: mitochondrial intermembrane space (IDA); peroxisomal matrix (IDA); peroxisome (IDA)
Domains: Thiolase; Thiolase, C-terminal; Thiolase, N-terminal; Thiolase, active site; Thiolase, acyl-enzyme intermediate active site; Thiolase, conserved site; Thiolase-like; Thiolase-like, subgroup